Candidate Homo sapiens genes, from OCR of the figure and alias matching: HK2, KCNA5, KIF2A, KLK2, HOOK2, AKT1, AKT2, AKT3, PIK3CA, PIK3CB, PIK3CD, PIK3CG, PIK3R3, PIK3R4, PIK3R5, PIK3R6, PIK3R1, PIK3R2, NRG1

Caption: The mechanistic diagram illustrating the role of lncRNA 74.1/miR-324-3p/NRG1-mediated PI3K/AKT signaling pathway in renal fibrosis. In renal fibrosis, lncRNA 74.1 expressed poorly and miR-324-3p expressed highly. LncRNA 74.1 could bind to miR-324-3p and negatively regulate its expression, which further promoted the NRG1 expression and inactivated the PI3K/AKT signaling pathway, thereby inducing cellular autophagy, and inhibiting renal fibrosis.
Paper: Long Non-coding RNA ENST00000453774.1 Confers an Inhibitory Effect on Renal Fibrosis by Inhibiting miR-324-3p to Promote NRG1 Expression. Shumei Tang, et al. Front Cell Dev Biol. 2021;9:580754. PMC8640469, F8
Pathway figure: Long Non-coding RNA ENST00000453774.1 Confers an Inhibitory Effect on Renal Fibrosis by Inhibiting miR-324-3p to Promote NRG1 Expression
